# hsa-miR-5589-5p

Organism: Homo sapiens
Source: miRTarBase
Content: experimentally tested microRNA to target interactions; genes are those of the organism named

Weak evidence from HITS-CLIP, PMID 19536157 (6):
BHLHA15, CDIPT, GOLGA2, GRIK3, MAPKAPK5, PARVB

Weak evidence from HITS-CLIP, PMID 21572407 (1):
- PCNX2 (pecanex 2)

Weak evidence from HITS-CLIP, PMID 22927820 (4):
- HAS2 (hyaluronan synthase 2)
- LIAS (lipoic acid synthetase)
- MTMR9 (myotubularin related protein 9)
- SLC35F6 (solute carrier family 35 member F6)

Weak evidence from HITS-CLIP, PMID 23313552 (135):
BKGD, GPR137B, SF3B3, SLC25A33, WWC1, TRAF3IP2, MBD1, XTBD1, NUGGC, USP15, MRI1, SLC43A3, C14orf119, VPS53, POLM, CFAP68, CCDC125, MAN2B2, MANEAL, KLHL27, C1orf50, GPRIN3, NFATC2IP, ISCA2, DCTN5,
DRAXIN, CEP104, SYNPO2L, ACOT9, LMBR1L, SGTB, PARD3, SERINC1, FAAP24, TMEM248, ORAI2, DNAJB4, COX6B1, SLC35F5, SANBR, CPT1A, RNF115, ESR2, RABGAP1L, MTRFR, IFIT3, TLR7, MNT, ABCG8, SPEM1,
TNIP3, FOXRED2, TIPE1, KCNK6, ZBTB46, BHMT2, CCS, GABPB1, UBE2V2, HOOK3, SLC7A11, TRIOBP, CCDC80, LRIF1, PIGO, DDI2, ZMAT3, RFK, TXK, GNB5, AGMAT, ZNF7, STX4, ZNF446, ANKS4B,
MYLK3, ZNF347, TIMM10, F2RL1, RNF19B, CXorf38, SLC6A4, TSPAN6, MYPN, CCDC198, ADO, THEM4, PTGIS, ATP1B3, MRPL37, LINC00598, RTN2, DNAJB13, ASB16, PRXL2A, PDE4C, ARSK, RBM41, CCL5, LY6G5B,
GTF2IRD2B, TMEM127, GEMIN8, IRAK4, PTPN4, GTF2H3, OCIAD1, GDF5-AS1, GK5, UBOX5, ZNF665, PDHB, KCND3, LDHD, H2BC11, MSRB2, TENT4B, SCAMP3, DNAL1, TRIM58, LRRD1, APEX2, SH3BP5, GTF2IRD2, RPL14,
METTL8, SUGP1, PLAA, ZNF578, ABHD18, KIAA1549, HIP1, HS3ST1, EIF2B2, CD28

Weak evidence from HITS-CLIP, PMID 23706177 (6):
- ABI2 (abl interactor 2)
- N4BP2L2 (NEDD4 binding protein 2 like 2)
- RAB42 (RAB42, member RAS oncogene family)
- RMND1 (required for meiotic nuclear division 1 homolog)
- WDR73 (WD repeat domain 73)
- ZNF785 (zinc finger protein 785)

Weak evidence from HITS-CLIP, PMID 23824327 (33):
- BBS1 (Bardet-Biedl syndrome 1)
- C10orf67 (chromosome 10 open reading frame 67)
- CBX5 (chromobox 5)
- CHCHD5 (coiled-coil-helix-coiled-coil-helix domain containing 5)
- CHST6 (carbohydrate sulfotransferase 6)
- CYB5A (cytochrome b5 type A)
- CYP27C1 (cytochrome P450 family 27 subfamily C member 1)
- DHODH (dihydroorotate dehydrogenase (quinone))
- FFAR4 (free fatty acid receptor 4)
- FKBP9 (FKBP prolyl isomerase 9)
- GATAD1 (GATA zinc finger domain containing 1)
- IL17REL (interleukin 17 receptor E like)
- IMP4 (IMP U3 small nucleolar ribonucleoprotein 4)
- INMT (indolethylamine N-methyltransferase)
- LNPK (lunapark, ER junction formation factor)
- LRG1 (leucine rich alpha-2-glycoprotein 1)
- MFSD2A (MFSD2 lysolipid transporter A, lysophospholipid)
- MICOS10 (mitochondrial contact site and cristae organizing system subunit 10)
- MSH5 (mutS homolog 5)
- PAK4 (p21 (RAC1) activated kinase 4)
- PARP2 (poly(ADP-ribose) polymerase 2)
- PEX2 (peroxisomal biogenesis factor 2)
- PLXNA3 (plexin A3)
- PNPLA3 (patatin like domain 3, 1-acylglycerol-3-phosphate O-acyltransferase)
- PNRC1 (proline rich nuclear receptor coactivator 1)
- POLR3F (RNA polymerase III subunit F)
- RDH10 (retinol dehydrogenase 10)
- SEC14L4 (SEC14 like lipid binding 4)
- TENT5B (terminal nucleotidyltransferase 5B)
- WDR12 (WD repeat domain 12)
- WDR53 (WD repeat domain 53)
- XPNPEP3 (X-prolyl aminopeptidase 3)
- ZNF48 (zinc finger protein 48)

Weak evidence from HITS-CLIP, PMID 24906430 (1):
- MYH9 (myosin heavy chain 9)

Weak evidence from HITS-CLIP, PMID 27418678 (9):
- DCPH1 (damage control phosphatase 1)
- SP2 (Sp2 transcription factor)
- C17orf75 (chromosome 17 open reading frame 75)
- CEP126 (centrosomal protein 126)
- LRRC58 (leucine rich repeat containing 58)
- MPPE1 (metallophosphoesterase 1)
- DNAAF10 (dynein axonemal assembly factor 10)
- MRPS10 (mitochondrial ribosomal protein S10)
- CAPZA2 (capping actin protein of muscle Z-line subunit alpha 2)

Weak evidence from HITS-CLIP, PMID 28735896 (1):
- PATZ1 (POZ/BTB and AT hook containing zinc finger 1)

Weak evidence from PAR-CLIP, HITS-CLIP, PMID 21572407 (1):
ULK1

Weak evidence from PAR-CLIP, PMID 20371350 (7):
- ZBED3 (zinc finger BED-type containing 3)
- PPFIA4 (PPFI scaffold protein A4)
- ZNF670 (zinc finger protein 670)
- ZNF703 (zinc finger protein 703)
- YKT6 (YKT6 vesicular SNARE protein)
- ZNF207 (zinc finger protein 207)
- L2HGDH (L-2-hydroxyglutarate dehydrogenase)

Weak evidence from PAR-CLIP, PMID 21572407 (10):
SAMD8, F2RL3, YOD1, MYO1C, KLHL15, SIGLEC9, HSPA4L, BTF3L4, ZFAND3, TMEM245

Weak evidence from PAR-CLIP, PMID 22012620 (3):
MAP2K2, PODXL, TRIM16L

Weak evidence from PAR-CLIP, PMID 22100165 (5):
PDE6D, HRH1, THSD4, EMC1, CHD7

Weak evidence from PAR-CLIP, PMID 22291592 (1):
GJA5

Weak evidence from PAR-CLIP, PMID 23446348 (77):
AGO3, ARLN, ASH2L, BCAS4, BCL2L11, BCL2L2, BMP8B, C1orf220, CALCOCO2, CASP16P, CAVIN1, CCDC30, CEP72, CNKSR3, COX19, CRCP, CREB1, CRISPLD2, CYCS, DCTN6, DIS3L, DNAJC10, EFCAB11, FANCA, FOXK1,
FXYD5, GGA2, GIGYF1, GPR155, HMGB1, HSPE1-MOB4, HYPK, ISY1, KCNA7, KCNMB1, KIF6, MAPK13, MED18, MFN1, MOB4, NEK8, NKAP, NR2F6, NUP50, ODF2L, PLA2G12A, PLPBP, POLR3A, PRIM1, QRFPR,
RAB4A, RBM28, RESF1, SAV1, SBNO1, SDHAF1, SERF2, SLC25A15, SLC28A1, SLC30A2, SOCS5, SPHAR, SPRING1, STX17, TAOK1, TMEM134, TNRC6B, TSLIG2, TTF2, TTLL12, UBXN2A, WSB1, YIPF4, ZNF460, ZNF491,
ZNF682, ZNF708

Weak evidence from PAR-CLIP, PMID 23592263 (9):
CCDC86 CCND1 CHD4 FAM43A IGDCC3 MRPL12 RNPS1 SLC35H1 SPATA6

Weak evidence from PAR-CLIP, PMID 24398324 (2):
NCOA3 ORC4

Weak evidence from PAR-CLIP, PMID 26701625 (11):
- ARHGDIA (Rho GDP dissociation inhibitor alpha)
- ATG9A (autophagy related 9A)
- CLUH (CLUH binding protein of NUMT mRNA)
- GALNT10 (polypeptide N-acetylgalactosaminyltransferase 10)
- GUK1 (guanylate kinase 1)
- MID1IP1 (MID1 interacting protein 1)
- MLX (MAX dimerization protein MLX)
- RGP1 (RGP1 partner of RAB6A GEF complex)
- SBF1 (SET binding factor 1)
- SYNJ2BP (synaptojanin 2 binding protein)
- VPS35 (VPS35 retromer complex component)

Weak evidence from PAR-CLIP, PMID 27292025 (12):
- TRIM65 (tripartite motif containing 65)
- ZNF394 (zinc finger protein 394)
- STRIP2 (striatin interacting protein 2)
- GPRC5B (G protein-coupled receptor class C group 5 member B)
- RAB5B (RAB5B, member RAS oncogene family)
- SLC12A6 (solute carrier family 12 member 6)
- FKBP5 (FKBP prolyl isomerase 5)
- DPPA4 (developmental pluripotency associated 4)
- NSD2 (nuclear receptor binding SET domain protein 2)
- HCFC1 (host cell factor C1)
- DPP9 (dipeptidyl peptidase 9)
- NAA10 (N-alpha-acetyltransferase 10, NatA catalytic subunit)
